Reaction: NADH + trans,cis-hexadec-2,7-enoyl-acp = cis-hexadec-7-enoyl-acp + NAD(+)
Not balanced or not checked.

The same reaction in each source database:
- ModelSEED: NADH + trans,cis-hexadec-2,7-enoyl-acp = NAD + cis-hexadec-7-enoyl-acp

Names: 2enoyl-acp reductase (c16:1(c7)); C16:1(C7)-2ENOYLACP-REDUCTASE-RXN

Source identifiers: ModelSEED rxn12316
MetaNetX MNXR136893
